HNRNPA3: innate immunity interactions
Curated in InnateDB. Organism: Homo sapiens.

EED interacts with HNRNPA3 (physical association). anti bait coimmunoprecipitation, epithelial cell, prostate gland, PMID 24457600; affinity chromatography technology, PMID 24457600
RNF2 interacts with HNRNPA3 (physical association). anti bait coimmunoprecipitation, epithelial cell, prostate gland, PMID 24457600; affinity chromatography technology, PMID 24457600
YWHAE interacts with HNRNPA3 (physical association). anti tag coimmunoprecipitation, epithelial cell, embryonic kidney cell line, PMID 20462248; affinity chromatography technology, PMID 20462248